OptFlux repository model iMF721: Aminoacyl-tRNA biosynthesis
Organism: an organism that the file does not name
20 reactions and 20 genes.
The model file names no subsystems; reactions are grouped by the subsystem or pathway that their identifiers have in BiGG, VMH, KEGG or MetaCyc, so a group may be only a fragment of its pathway.

reaction | equation | compartment | EC | gene rule | PMID
Alanyl-tRNA synthetase | L-Alanine + ATP + tRNA(Ala) + H+ => L-Alanyl-tRNA + PPi + AMP | cytosol | 6.1.1.7 | PSHAa0532 | -
L-Arginine:tRNA(Arg) ligase (AMP-forming) | H+ + L-Arginine + ATP + tRNA(Arg) => L-Arginyl-tRNA + PPi + AMP | cytosol | 6.1.1.19 | PSHAa0656 | -
Asparagynil-tRNA synthetase | H+ + L-Asparagine + ATP + tRNA(Asn) => Asn-tRNA(Asn) + PPi + AMP | cytosol | 6.1.1.22 | PSHAa1616 | -
L-Aspartate:tRNAAsp ligase (AMP-forming) | ATP + L-Aspartate + tRNA(Asp) => PPi + AMP + Asp-tRNA(Asn) | cytosol | 6.1.1.23 | PSHAa1616 | -
L-Aspartate:tRNA(Asp) ligase (AMP-forming) | H+ + L-Aspartate + ATP + tRNA(Asp) => L-Aspartyl-tRNA(Asp) + PPi + AMP | cytosol | 6.1.1.12, 6.1.1.23 | PSHAa2065 | -
L-Cysteine:tRNA(Cys) ligase (AMP-forming) | H+ + L-Cysteine + ATP + tRNA(Cys) => L-Cysteinyl-tRNA(Cys) + PPi + AMP | cytosol | 6.1.1.16 | PSHAa2065 | -
L-Glutamine:tRNA(Gln) ligase (AMP-forming) | H+ + L-Glutamine + ATP + tRNA(Gln) => Gln-tRNA(Gln) + PPi + AMP | cytosol | 6.1.1.18 | PSHAa1642 | -
Glycine:tRNA(Gly) ligase (AMP-forming) | H+ + Glycine + ATP + tRNA(Gly) => Glycyl-tRNA(Gly) + PPi + AMP | cytosol | 6.1.1.14 | PSHAa0005 and PSHAa0006 | -
Alanyl-tRNA synthetase | H+ + L-Histidine + ATP + tRNA(His) => L-Histidyl-tRNA(His) + PPi + AMP | cytosol | 6.1.1.21 | PSHAb0137 | -
L-Isoleucine:tRNA(Ile) ligase (AMP-forming) | H+ + L-Isoleucine + ATP + tRNA(Ile) => L-Isoleucyl-tRNA(Ile) + PPi + AMP | cytosol | 6.1.1.5 | PSHAa0918 | -
L-Leucine:tRNA(Leu) ligase (AMP-forming) | H+ + L-Leucine + ATP + tRNA(Leu) => L-Leucyl-tRNA + PPi + AMP | cytosol | 6.1.1.4 | PSHAa1031 | -
L-Lysine:cpd11917 ligase (AMP-forming) | L-Lysine + ATP + tRNA(Lys) => L-Lysyl-tRNA + PPi + AMP | cytosol | 6.1.1.6 | PSHAa0518 | -
L-Methionine:cpd11918 ligase (AMP-forming) | H+ + L-Methionine + ATP + tRNA(Met) => L-Methionyl-tRNA + PPi + AMP | cytosol | 6.1.1.10 | PSHAa1317 | -
L-Phenylalanine:tRNA(Ala) ligase (AMP-forming) | H+ + L-Phenylalanine + ATP + tRNA(Phe) => L-Phenylalanyl-tRNA(Phe) + PPi + AMP | cytosol | 6.1.1.20 | PSHAa1904 and PSHAa1903 | -
L-Proline:tRNA(Pro) ligase (AMP-forming) | H+ + L-Proline + ATP + tRNA(Pro) => L-Prolyl-tRNA(Pro) + PPi + AMP | cytosol | 6.1.1.15 | PSHAa1623 | -
L-Serine:tRNA(Ser) ligase (AMP-forming) | L-Serine + ATP + tRNA(Ser) => L-Seryl-tRNA(Ser) + PPi + AMP | cytosol | 6.1.1.11 | PSHAa1712 | -
L-Threonine:tRNA(Thr) ligase (AMP-forming) | L-Threonine + ATP + tRNA(Thr) => L-Threonyl-tRNA(Thr) + PPi + AMP | cytosol | 6.1.1.3 | PSHAa1396 | -
L-Tryptophan -tRNA(Trp) ligase (AMP-forming) | H+ + L-Tryptophan + ATP + tRNA(Trp) => L-Tryptophanyl-tRNA(Trp) + PPi + AMP | cytosol | 6.1.1.2 | PSHAa2708 | -
L-Tyrosine:tRNA(Tyr) ligase (AMP-forming) | H+ + L-Tyrosine + ATP + tRNA(Tyr) => L-Tyrosyl-tRNA(Tyr) + PPi + AMP | cytosol | 6.1.1.1 | PSHAa2413 | -
L-Valine:tRNAVal ligase (AMP-forming) | H+ + L-Valine + ATP + tRNA(Val) => L-Valyl-tRNA(Val) + PPi + AMP | cytosol | 6.1.1.9 | PSHAa2425 | -

Genes: PSHAa0532, PSHAa0656, PSHAa1616, PSHAa2065, PSHAa1642, PSHAa0005, PSHAa0006, PSHAb0137, PSHAa0918, PSHAa1031, PSHAa0518, PSHAa1317, PSHAa1904, PSHAa1903, PSHAa1623, PSHAa1712, PSHAa1396, PSHAa2708, PSHAa2413, PSHAa2425